DNA-based artificial molecular signaling system that mimics basic elements of reception and response
DNA-based artificial molecular signaling system that mimics basic elements of reception and response. Ruizi Peng, et al. Nat Commun. 2020;11:978. PMC7033183, F1

a The whole system was constructed based on a cell-mimicking giant membrane vesicle. Driven by adenosine triphosphate (ATP), the closed state DNA nanogatekeeper switches to the open state. Then, environmental ions diffuse through the opened channel, sequentially triggering a set of confined downstream cascade reactions, and an additional feedback pathway mediates the switching of nanogatekeeper back to the closed state. This process mimics the fundamental cellular signaling that contains reception, transduction, and response. b Schematic illustration of chol-o(open)-DNGK and chol-c(closed)-DNGK. A locker (cyan DNA strand) can plug the nanogatekeeper in the top region; similarly, a blocker (yellow DNA strand) can plug the nanogatekeeper in the bottom region, both locker and blocker can form a closed nanogatekeeper. c Modular design of AMSsys in giant membrane vesicles corresponding to a, consisting of membrane-spanning nanogatekeeper and the encapsulated signaling network, which is divided into the following modules: ion-mediated catalytic reaction, a DNA circuit signaling transduction, and a target degradation. The rolling circle amplification (RCA) in the end is used to detect the final product.

Text mining of the figure suggests these Homo sapiens genes: SUB1
